The Transmembrane Mechanosensor, Slg1 (Slg1) Family (TC 9.B.454)

Transporter Classification Database family. Class 9: Incompletely Characterized Transport Systems; subclass 9.B: Putative transport proteins.

The Transmembrane Mechanosensor, Slg1 (Slg1) Family

Slg1 plays a role during G1 to regulate entering or exiting the cell cycle (Ivanovska and Rose 2000, Lodder et al. 1999). It is involved in stress responses because it plays a role in cell wall integrity signaling; it activates ROM1 or ROM2 catalyzed guanine nucleotide exchange toward RHO1 and is an important regulator of the actin cytoskeleton rearrangements in conditions of cell wall expansion and membrane stretching (Philip and Levin 2001). Specifically, it is required for the actin reorganization induced by hypo-osmotic shock. It is also a multicopy suppressor of 1,3-beta-glucan synthase (GS), activating GS upstream of RHO1 (Sekiya-Kawasaki et al. 2002). It acts positively on the PKC1-MAPK pathway. It transiently activates SLT2 during alkaline stress, which leads to an increase in the expression of several genes.

In response to high hydrostatic pressure in the yeast Saccharomyces cerevisiae, the transmembrane mechanosensor Wsc1 (Slg1) and aquaglyceroporin Fps1 function in a general mechanism to maintain cell growth under high-pressure regimes (Mochizuki et al. 2023). The promotion of water influx into cells at 25 MPa causes an an increase in cell volume and a loss of the plasma membrane eisosome structure while activating the CWI pathway through the function of Wsc1. Phosphorylation of Slt2, the downstream mitogen-activated protein kinase, increased at 25 MPa. Glycerol efflux increases via Fps1 phosphorylation, which is initiated by downstream components of the CWI pathway and contributes to the reduction in intracellular osmolarity under high pressure. The elucidation of the mechanisms underlying adaptation to high pressure through the well-established CWI pathway might translate to mammalian cells (Mochizuki et al. 2023).

This family may be homologous to families 8.A.23 and 8.A.128 so these three families may conprise a Superfamily.